MNXR163413: (methylsulfanyl)alkanaldoxime N-monooxygenase

Reaction: glutathione (MNXM490899) + 1-aci-nitro-omega-(methylthio)alkane (MNXM730917) = an (E)-1-(glutathione-S-yl)-omega-(methylsulfanyl)alkylhydroximate (MNXM730804) + H2O (WATER)
Mass and charge balanced.
Compounds:
- glutathione (MNXM490899; chebi:57925), C10H16N3O6S, charge -1, SMILES [NH3+][C@@H](CCC(=O)N[C@@H](CS)C(=O)NCC(=O)[O-])C(=O)[O-]
- 1-aci-nitro-omega-(methylthio)alkane (MNXM730917; chebi:136065), C5H11NO2S, charge 0, SMILES CSCCCC=[N+]([O-])O
- an (E)-1-(glutathione-S-yl)-omega-(methylsulfanyl)alkylhydroximate (MNXM730804; chebi:136061), C15H25N4O7S2, charge -1, SMILES CSCCC/C(=N\O)SC[C@H](NC(=O)CC[C@H]([NH3+])C(=O)[O-])C(=O)NCC(=O)[O-]
- H2O (WATER; mnx:WATER), H2O, charge 0, SMILES [H]O[H]
EC numbers: 1.14.14.43 ((methylsulfanyl)alkanaldoxime N-monooxygenase)

The same reaction in each source database:
- KEGG R11652: 1-aci-Nitro-omega-(methylthio)alkane + Glutathione <=> (E)-1-(Glutathione-S-yl)-omega-(methylthio)alkylhydroximate + H2O
